Reaction: 50 CTP + Phosphatidate (Saureus) = 50 diphosphate + CDPdiacylglycerol (Saureus)
Not balanced or not checked.
Compounds:
- CTP (MNXM1103718; chebi:37563), C9H12N3O14P3, charge -4, SMILES NC1=NC(=O)N([C@@H]2O[C@H](COP(=O)([O-])OP(=O)([O-])OP(=O)([O-])[O-])[C@@H](O)[C@H]2O)C=C1
- Phosphatidate (Saureus) (MNXM91010; biggM:pa_SA)
- diphosphate (MNXM11; chebi:33019), HO7P2, charge -3, SMILES [H]OP(=O)([O-])OP(=O)([O-])[O-]
- CDPdiacylglycerol (Saureus) (MNXM90614; biggM:cdpdag_SA)

The same reaction in each source database:
- BiGG: Diphosphate + 0.02 CDPdiacylglycerol (Saureus) = CTP C9H12N3O14P3 + H+ + 0.02 Phosphatidate (Saureus)
- ModelSEED: CTP + H+ + 0.02 phosphatidate (Saureus) = PPi + 0.02 CDPdiacylglycerol (Saureus)

Names: CDP-Diacylglycerol synthetase (Saureus); DASYN_SA

Source identifiers: BiGG DASYN_SA, ModelSEED rxn10859
MetaNetX MNXR189566
